Causal activity model. Organism: Danio rerio.

1. activity of asgr1a [mutant phenotype: PMID 42264088]
   is causally upstream of or within regulation of lipid metabolic process [mutant phenotype: PMID 42264088]
2. activity of asgr1a [mutant phenotype: PMID 42264088]
   is causally upstream of or within regulation of cholesterol transport [mutant phenotype: PMID 42264088]

Gene products: asgr1a

Model: Regulation of cholesterol transport enabled by asgr1a Drer